An enzyme

[Reaction]
Specific for a P1 residue that is hydrophobic, and P1' variable, but often Pro

Name of this enzyme: HIV-1 retropepsin
EC 3.4.23.16
Class: Hydrolases > Acting on peptide bonds (peptidases) > Aspartic endopeptidases
Also called: human immunodeficiency virus type 1 protease; gag protease; HIV aspartyl protease; HIV proteinase; retroproteinase; HIV-1 protease; HIV-2 protease

[Comment]
Present in human immunodeficiency virus type 1. Contributes to the maturation of the viral particle, and is a target of antiviral drugs. Active enzyme is a dimer of identical 11-kDa subunits. Similar enzymes occur in other retroviruses [1]. Type example of peptidase family A2

[Orthologs]
HIV protease (PR, K22599)

[History]
EC 3.4.23.16 created 1992, modified 2000

[References]
Kuo LC and Shafer JA. (eds) Retroviral Proteases. Methods Enzymol 241:1-431 (1994)
Dunn BM. Human immunodeficiency virus 1 retropepsin. In: Barrett AJ, Rawlings ND, Woessner JF (eds). Handbook of Proteolytic Enzymes. London: Academic Press; 1998. p. 919-928.
